SynGO synapse annotation of Pak3
GO-CAM causal activity model. Organism: Mus musculus.
Rationale: Phosphorylated forms of PAK1, PAK2, and PAK3 (p-PAK1/2/3) were all present in the PSD fraction, while un-phosphorylated PAK1/3 (Up-PAK1/3) were nearly absent from the PSD fraction. As detected by the p-PAK antibody, the amount of p-PAK1 was much higher than that of p-PAK2 and p-PAK3. 29/5/2017 Pim - PAK3 is not a presynaptic protein that precipitates with the PSD through tight transsynaptic linkage. This is evidenced by the localization of pan-PAK in spines (this paper) and the PAK3 localization in spines (PMID:22815483) 29/8/2017 Pim - Authors state: "p-PAK predominantly localizes in the cell soma, dendrites, and dendritic spines while it is largely excluded from the axons and boutons of mature cortical neurons" based on IF data. However, this is with a pan-PAK antibody and cannot be used w/o the biochemical purification data.. Experimental description: Mouse forebrains of C57BL6 genetic background. Literal; "Mouse forebrains were homogenized in RIPA buffer..."

Annotated activities:
1. activity of Pak3 [PMID 15182717]
   occurs in: postsynaptic density (part of glutamatergic synapse (part of forebrain)) [PMID 15182717]

Gene products: Pak3